1,3-ditolylguanidine
Rattus norvegicus, Comparative Toxicogenomics Database, MeSH C050232

Effects on cell and tissue processes:
- 1,3-ditolylguanidine inhibits the reaction [Haloperidol results in increased apoptotic process], in PC12 Cells (PMID 16462815)
